(3S)-hydroxyoctanedioyl-CoA (cpd40698) in ModelSEED biochemistry

formula C29H43N7O20P3S, charge -5; SMILES CC(C)(COP(=O)([O-])OP(=O)([O-])OC[C@H]1O[C@@H](n2cnc3c(N)ncnc32)[C@H](O)[C@@H]1OP(=O)([O-])[O-])[C@@H](O)C(=O)NCCC(=O)NCCSC(=O)C[C@@H](O)CCCCC(=O)[O-]; InChIKey CYUBPHQYPCCGFQ-HZHINSRMSA-I

Synonyms: (S)-3-OH-octanedioyl-CoA(5-); (S)-3-hydroxyoctanedioyl-coenzyme A(5-); 3'-phosphonatoadenosine 5'-{3-[(3R)-4-({3-[(2-{[(3S)-7-carboxylato-3-hydroxyheptanoyl]sulfanyl}ethyl)amino]-3-oxopropyl}amino)-3-hydroxy-2,2-dimethyl-4-oxobutyl] diphosphate}

ChEBI 76333

Formed in:
- H2O + (2E)-octenedioyl-CoA <=> (3S)-hydroxyoctanedioyl-CoA (rxn49485)
Consumed in:
- NAD + (3S)-hydroxyoctanedioyl-CoA <=> NADH + H+ + 3-oxooctanedioyl-CoA (rxn49512)